Curated chemical-gene interactions, Comparative Toxicogenomics Database
Organism: Salmo salar

The compound results in increased expression of mRNA:
- CASP9, HSPA8 (PMID 19874912)

The compound results in decreased expression of mRNA:
- CYP1A, PPARG (PMID 19874912)

Compound: Endosulfan (MeSH D004726)
